Reaction: Cobalt-precorrin 5 + S-Adenosyl-L-methionine + H2O <=> Cobalt-precorrin 6 + S-Adenosyl-L-homocysteine + Acetaldehyde
KEGG reaction R05811

Equation:
Cobalt-precorrin 5 + S-Adenosyl-L-methionine + H2O <=> Cobalt-precorrin 6 + S-Adenosyl-L-homocysteine + Acetaldehyde

Compounds:
- H2O (C00001, H2O)
- S-Adenosyl-L-methionine (C00019, C15H22N6O5S)
- S-Adenosyl-L-homocysteine (C00021, C14H20N6O5S)
- Acetaldehyde (C00084, C2H4O)
- Cobalt-precorrin 5 (C11541, C45H53CoN4O16)
- Cobalt-precorrin 6 (C11542, C44H53CoN4O16)

Substrate-product pairs:
- S-Adenosyl-L-methionine / S-Adenosyl-L-homocysteine (RC00003)
- Acetaldehyde / Cobalt-precorrin 5 (RC01545)

Enzymes:
- (EC 2.1.1.-)

Comment:
- multi-step reaction
